MNXR204550: reaction in the MetaNetX namespace

Reaction: 3 S-adenosyl-L-homocysteine (MNXM1102167) + (3R,5S)-fluvastatin (MNXM1368308) + O2 (MNXM735438) + NADPH (MNXM738702) = 3 S-adenosyl-L-methionine (MNXM1363767) + N-desisopropyl-fluvastatin (MNXM1582306) + NADP(+) (MNXM5) + H2O2 (MNXM732620)
Not balanced or not checked.
Compounds:
- S-adenosyl-L-homocysteine (MNXM1102167; chebi:57856), C14H20N6O5S, charge 0, SMILES NC1=NC=NC2=C1N=CN2[C@@H]1O[C@H](CSCC[C@H]([NH3+])C(=O)[O-])[C@@H](O)[C@H]1O
- (3R,5S)-fluvastatin (MNXM1368308; chebi:38565), C24H26FNO4, charge 0, SMILES CC(C)N1C2=C(C=CC=C2)C(C2=CC=C(F)C=C2)=C1/C=C/[C@@H](O)C[C@@H](O)CC(=O)O
- O2 (MNXM735438; chebi:15379), O2, charge 0, SMILES O=O
- NADPH (MNXM738702; chebi:57783), C21H26N7O17P3, charge -4, SMILES NC(=O)C1=CN([C@@H]2O[C@H](COP(=O)([O-])OP(=O)([O-])OC[C@H]3O[C@@H](N4C=NC5=C4N=CN=C5N)[C@H](OP(=O)([O-])[O-])[C@@H]3O)[C@@H](O)[C@H]2O)C=CC1
- S-adenosyl-L-methionine (MNXM1363767; chebi:59789), C15H23N6O5S, charge 1, SMILES C[S+](CC[C@H]([NH3+])C(=O)[O-])C[C@H]1O[C@@H](N2C=NC3=C2N=CN=C3N)[C@H](O)[C@@H]1O
- N-desisopropyl-fluvastatin (MNXM1582306; vmhM:desfvs), C21H19FNNaO4, charge 0, SMILES O=C([O-])CC(O)CC(O)C=CC1=C(C2=CC=C(F)C=C2)C2=CC=CC=C2N1.[Na+]
- NADP(+) (MNXM5; chebi:58349), C21H25N7O17P3, charge -3, SMILES NC(=O)C1=CC=C[N+]([C@@H]2O[C@H](COP(=O)([O-])OP(=O)([O-])OC[C@H]3O[C@@H](N4C=NC5=C4N=CN=C5N)[C@H](OP(=O)([O-])[O-])[C@@H]3O)[C@@H](O)[C@H]2O)=C1
- H2O2 (MNXM732620; chebi:16240), H2O2, charge 0, SMILES [H]OO[H]

The same reaction in each source database:
- VMH DESFVShc: 3 S-Adenosyl-L-homocysteine + O2 + 4 h + Nicotinamide adenine dinucleotide phosphate - reduced + fluvastatin => 3 S-Adenosyl-L-methionine + Nicotinamide adenine dinucleotide phosphate + Hydrogen peroxide + N-desisopropyl-fluvastatin
